microRNA: mmu-miR-10b-5p
Species: Mus musculus
Database: miRTarBase
Content: experimentally tested microRNA to target interactions; genes are those of the organism named

Repressed targets with strong evidence (1):
- Hoxd10 (homeobox D10): qRT-PCR, Western blot; qRT-PCR, Western blot, Other; PMID 20351690, 21067538

Weak evidence from HITS-CLIP, PMID 19536157 (1):
- Rhbdl3 (rhomboid like 3)

Weak evidence from HITS-CLIP, PMID 21258322 (179):
Ramp1, Bloc1s3, 6030458C11Rik, Ocln, Mcm5, Ddx19b, Mdc1, Slc35e1, Ptpn2, Miso1, Pex13, Cracr2b, Ca8, Parp11, Smad9, Slc8b1, Cbfa2t2, Epb42, Pnpla3, Med18, Smtnl2, Zbtb8a, Lrrc58, Gmeb1, Gng2,
Zfp446, Tcf25, Tbl1xr1, Psmb11, Disp3, Dnase2a, Aco1, Zdhhc3, Siglece, Zbtb6, Rbm11, Siral2, Ifnar1, Ecm2, Ccl9, Ripor2, Slc35e2, Klhl41, Trim27, Iws1, Zfp345, Ooep, Rad1, Fam227a, Trmt10a,
Zfp354a, Spib, Ptk6, Gnl3l, Syt15, Gpr68, Cflar, Dnajc1, Ift56, Bach2, Ppih, Mfap1a, Adra2b, Gdpgp1, Mmp25, Nufip2, Mcc, Slc15a1, Isg20l2, Decr2, Tmem263, Ca9, Cmklr1, Ddhd2, Kif24,
Rbm8a, Pafah1b2, Tfam, Ogfod1, Usp45, Nrcam, Smco1, Dqx1, Ube2v2, Ttyh1, Tpgs2, Rbm34, Tex9, Zfp317, 4930519G04Rik, Man2a2, Irak2, Rab11fip5, Oscp1, Cdk7, Nip7, Ston2, Lats1, Gaa, Mroh1,
Gls, Zyg11b, Stom, Exosc4, Prdx1, Xkrx, Acer1, Ccdc127, Ercc6, B4galnt2, 9330159F19Rik, Senp5, Mga, Rac2, Wipf2, Fam219b, Mfn1, Plek, Tox4, Cybrd1, Aqp7, Sgms2, Dclre1c, Kcnk6, Cep97,
Cbln3, Dars2, C5ar2, Dhx37, Eno2, Sox7, P2ry4, Lpp, Fnip2, Rnd1, Ube2j2, Vamp3, Knop1, 2010315B03Rik, Paxip1, Efr3b, Csrnp3, Nkiras1, Xrcc2, Akap8, Zmat3, Cercam, Agl, Foxl1, Dusp3,
Ncan, Mbd4, Cyb5d2, Rab11b, Lrrn4cl, Rfxank, Rmi2, Cenpl, Mfsd11, Vsig10, Slc2a4, Utp15, Ttc23, Shroom1, Gm4925, Tigd3, Pycr1, Osbpl8, Dhrs7b, Rbak, Samd8, Ajuba, Elmo2, Zfp799, Zfp113,
Ranbp3l, Il1rl1, Gfpt1, Tbc1d24

Weak evidence from HITS-CLIP, PMID 23142080 (1):
- Prf1 (perforin 1 (pore forming protein))

Weak evidence from HITS-CLIP, PMID 23597149 (9):
- Timmdc1 (translocase of inner mitochondrial membrane domain containing 1)
- Slc25a42 (solute carrier family 25, member 42)
- Polr1b (polymerase (RNA) I polypeptide B)
- Gjc3 (gap junction protein, gamma 3)
- Sc5d (sterol-C5-desaturase)
- Cd93 (CD93 antigen)
- Zbtb44 (zinc finger and BTB domain containing 44)
- Pde4c (phosphodiesterase 4C, cAMP specific)
- Ppm1k (protein phosphatase 1K (PP2C domain containing))

Weak evidence from HITS-CLIP, PMID 25083871 (30):
- Mzt1 (mitotic spindle organizing protein 1)
- Mtf1 (metal response element binding transcription factor 1)
- Cdk8 (cyclin dependent kinase 8)
- Hapln4 (hyaluronan and proteoglycan link protein 4)
- Tube1 (tubulin, epsilon 1)
- Cts8 (cathepsin 8)
- Nosip (nitric oxide synthase interacting protein)
- Mboat1 (membrane bound O-acyltransferase domain containing 1)
- Mdga2 (MAM domain containing glycosylphosphatidylinositol anchor 2)
- Bpnt1 (3'(2'), 5'-bisphosphate nucleotidase 1)
- Iffo2 (intermediate filament family orphan 2)
- Arhgap19 (Rho GTPase activating protein 19)
- Mrpl35 (mitochondrial ribosomal protein L35)
- Tnfrsf10b (tumor necrosis factor receptor superfamily, member 10b)
- Suv39h2 (suppressor of variegation 3-9 2)
- Zbtb8b (zinc finger and BTB domain containing 8b)
- Zfp780b (zinc finger protein 780B)
- Mmachc (methylmalonic aciduria cblC type, with homocystinuria)
- Ppara (peroxisome proliferator activated receptor alpha)
- Stam (signal transducing adaptor molecule (SH3 domain and ITAM motif) 1)
- Crkl (Crk like proto-oncogene, adaptor protein)
- Slc6a20b (solute carrier family 6 (neurotransmitter transporter), member 20B)
- Pgpep1 (pyroglutamyl-peptidase I)
- Fadd (Fas associated via death domain)
- Tstd2 (thiosulfate sulfurtransferase (rhodanese)-like domain containing 2)
- Lyrm9 (LYR motif containing 9)
- Gal3st3 (galactose-3-O-sulfotransferase 3)
- Kif3a (kinesin family member 3A)
- Nsl1 (NSL1, MIS12 kinetochore complex component)
- Hook3 (hook microtubule tethering protein 3)
